MNXR197175: RXN-9561.c

Reaction: 4-hydroxy-5-methyl-3-2H-furanone (MNXM1370624) + propanal (MNXM821) = (2E)-4-hydroxy-5-methyl-2-propylidene-3(2H)-furanone (MNXM9405) + H2O (WATER)
Mass and charge balanced.

The same reaction in each source database:
- ModelSEED rxn25666 (RXN-9561.c): H+ + Propanal + 4-hydroxy-5-methyl-3-2H-furanone = H2O + (2E)-4-hydroxy-5-methyl-2-propylidene-3(2H)-furanone
